Methanogenesis from dimethylamine in Methanosarcina acetivorans (strain ATCC 35395 / DSM 2834 / JCM 12185 / C2A)

Class: One-carbon metabolism

Member: Dimethylamine methyltransferase MtbB1, gene mtbB1 (MA_0532), UniProt Q8TTA5, EC 2.1.1.249
  Co(I)-[dimethylamine-specific corrinoid protein] + dimethylamine + H(+) = methyl-Co(III)-[dimethylamine-specific corrinoid protein] + methylamine [RHEA:41175]
Member: Dimethylamine methyltransferase MtbB2, gene mtbB2 (MA_0933), UniProt Q8TS72, EC 2.1.1.249
  Co(I)-[dimethylamine-specific corrinoid protein] + dimethylamine + H(+) = methyl-Co(III)-[dimethylamine-specific corrinoid protein] + methylamine [RHEA:41175]
  Function: Catalyzes the transfer of a methyl group from dimethylamine to the corrinoid cofactor of MtbC.
Member: Dimethylamine methyltransferase MtbB3, gene mtbB3 (MA_2425), UniProt Q8TN68, EC 2.1.1.249
  Co(I)-[dimethylamine-specific corrinoid protein] + dimethylamine + H(+) = methyl-Co(III)-[dimethylamine-specific corrinoid protein] + methylamine [RHEA:41175]
Member: Dimethylamine corrinoid protein 1, gene mtbC1 (MA_0527), UniProt Q8TTB0
  Function: Acts as a methyl group carrier between MtbB and MtbA.
Member: Dimethylamine corrinoid protein 2, gene mtbC2 (MA_0934), UniProt Q8TS71
  Function: Acts as a methyl group carrier between MtbB and MtbA.
Member: Dimethylamine corrinoid protein 3, gene mtbC3 (MA_2424), UniProt Q8TN69
  Function: Acts as a methyl group carrier between MtbB and MtbA.
